Organism: Homo sapiens

Ligands in cell-cell communication lists:
1. 5(S)-Hydroperoxyeicosatetraenoic acid: listed by MEBOCOST, MetaLinksDB; metabolite receptor; metabolite activation
2. 5-HETE: listed by MEBOCOST, MetaLinksDB; metabolite receptor; metabolite activation
3. 5SHpETE (made or released through ALOX5+LTC4S+ALOX5AP): listed by CellPhoneDB v5; Signaling by Lipoxin/Leukotriene; ligand-receptor
4. ALOX5+ALOX5AP+LTC4S: listed by OmniPath ligrecextra

Receptor: OXER1
Protein name: Oxoeicosanoid receptor 1